HIV-1 reverse transcriptase (EC 2.7.7.49): catalytic mechanism

HIV-1 reverse transcriptase (RT) is a component of gag-pol polyprotein encoded by the human immunodeficiency virus-1 (HIV-1) genome. HIV-1 reverse transcriptase contains both DNA polymerase and ribonuclease H (RNase H) activities to convert the viral genomic RNA to double-stranded DNA, which is then integrated into the host genome and replicated along with the infected host cells. Understanding the HIV-1 reverse transcriptase catalytic mechanism is key for discovery of potent drugs and development of more effective, less toxic drugs and multi-drug combinations.
Reference protein: Gag-Pol polyprotein, gag-pol (P03366) of Human immunodeficiency virus type 1 group M subtype B (isolate BH10) (HIV-1)
Reaction: 2'-deoxyribonucleoside 5'-triphosphate(4-) (CHEBI:61560) + DNA polyanion (CHEBI:83828) => diphosphate(3-) (CHEBI:33019) + DNA polyanion (n+1) (CHEBI:X00692)

Catalytic residues:
- Asp784 (Asp185 in PDB 1rtd chain A, CATH 3.30.70.270): metal ligand, proton acceptor
- Asp709 (Asp110 in PDB 1rtd chain A, CATH 3.30.70.270): metal ligand
- Asp785 (Asp186 in PDB 1rtd chain A, CATH 3.30.70.270): metal ligand
- Val710 (Val111 in PDB 1rtd chain A, CATH 3.30.70.270), main-C: metal ligand
- Lys819 (Lys220 in PDB 1rtd chain A, CATH 3.30.70.270): proton donor

Mechanism proposal 1 (rating 3 of 3): HIV-1 reverse transcriptase mechanism consists of two main steps: deprotonation of the 3'-primer terminus by Asp185 followed by nucleophilic attack of the 3'OH towards the alpha-phosphate of the incoming deoxy-nucleotide (dNTP). The pyrophosphate leaving group is then protonated by Lys220.
Step 1. Asp185 acts a general base to deprotonate the 3'-OH primer terminus. Active site residues serve as ligand to coordinate the metal ions Mg2+.
Step 2. Resulting hydroxide 3'-O performs nucleophilic attack towards the alpha-phosphate, leading to polymerization of nucleotides and hydrolysis of pyrophosphate. The pyrophosphate leaving group is protonated by Lys220.
Chemical components: overall product formed, bimolecular nucleophilic substitution, coordination to a metal ion, overall reactant used, proton transfer
References: (PMID:17360513); (PMID:19151724); (PMID:17046299); (PMID:9831551)
